The mechanisms of Wnt/Beta-catenin pathway repression by 1,25(OH)2D3 in human colon carcinoma cells
Vitamin D Is a Multilevel Repressor of Wnt/β-Catenin Signaling in Cancer Cells. María Jesús Larriba, et al. Cancers (Basel). 2013 Dec;5(4):1242-1260. PMC3875938, Figure 1

Schematic representation of the mechanisms of Wnt/β-catenin pathway repression by 1,25(OH)2D3 in human colon carcinoma cells. (a) Wnt/β-catenin pathway is activated by mutation of APC, CTNNB1/β-catenin or AXIN genes, or by deregulated signaling from Wnt plasma membrane receptors. These alterations cause accumulation of β-catenin protein in the cytoplasm and nucleus and transcription of its target genes; (b) 1,25(OH)2D3 inhibits β-catenin/TCF transcriptional activity in colon carcinoma cells by several mechanisms. It promotes VDR/β-catenin binding, thus reducing the amount of β-catenin bound to TCF (1); it induces the expression of CDH1 gene coding for E-cadherin, which sequesters β-catenin at the plasma membrane adherens junctions (2); and it enhances the expression of the extracellular Wnt inhibitor DKK-1 (3) and of TCF4 (4). Additional paracrine mechanisms of antagonism have been proposed.

Text mining of the figure suggests these Homo sapiens genes: LRP6, LRP5, CDH1, VDR, TCF4, CCND1, CTNNB1
